GPT2 (Homo sapiens): relations recorded in PathBank
The pairs below are inferred automatically from reactions and complexes. Any citations are for those, not for the pair itself.

GPT2 catalyses a step that follows the step catalysed by AADAT [PMID 11863375, 12126930, 18620547]; ALDH2 [PMID 9866202, 10521434, 16489927]; ASNS [PMID 2564390, 2886907, 11863375]; BCAT1 [PMID 6933702, 9165094, 9866202, 11863375, 16489927]; CTH [PMID 11863375, 19261609, 23600844]; EPRS1; FTCD [PMID 11863375, 12815595]; GGT1; GGT6; GOT1 [PMID 2225456, 3346220, 6930651, 7113743, 7460273, 9866202 and 5 more]; IDH1 [PMID 319948, 894284, 3003502, 4436326, 5114531, 9866202 and 4 more]; IDH3A [PMID 4336621, 11863375, 14555658, 16737955, 17432878, 18806796 and 3 more]; IDH3B [PMID 4336621, 11863375, 14555658, 16737955, 17432878, 18806796 and 3 more]; IDH3G [PMID 4336621, 11863375, 14555658, 16737955, 17432878, 18806796 and 3 more]; KYNU [PMID 9180257, 11863375]; LDHA [PMID 2440048, 11377399, 11863375, 15240094]; ME1 [PMID 1993674, 11863375]; MPST [PMID 4828222, 11863375, 16107337]; NPL [PMID 11863375]; OAT [PMID 1737786, 6819292, 9514741, 11863375, 19360321]; OPLAH [PMID 9751079, 11863375, 21651516]; PFAS [PMID 8110788, 11863375]; PKLR [PMID 1296212, 1968061, 3003500, 3126495, 3511062, 4762917 and 7 more]; PSAT1 [PMID 9866202, 11863375, 12633500, 16489927]; SCLY [PMID 11863375].
GPT2 catalyses a step that follows the step catalysed by SDS [PMID 11863375, 18342636]; SLC25A11 [PMID 9866202, 11863375, 14598172, 16489927]; SLC38A4 [PMID 1348489, 7534987, 8954799, 10747860, 10891391, 10930503 and 8 more]; TAT [PMID 6128088, 7999802, 11863375].
GPT2 catalyses a step that precedes the step catalysed by AADAT [PMID 11863375, 12126930, 18620547]; ASNS; BBOX1 [PMID 9753662, 9866202, 11863375, 16489927]; BCAT1 [PMID 6933702, 9165094, 9866202, 11863375, 16489927]; DHTKD1; DLAT [PMID 11863375, 12651851, 19360321, 21908116]; DLD [PMID 11863375, 12651851, 19360321, 21908116]; DLST; EGLN1; EGLN2; EGLN3; EPRS1 [PMID 11863375]; FPGS [PMID 1409616, 8662720, 10777604, 11863375, 19360321]; FTCD; GOT1 [PMID 2225456, 3346220, 6930651, 7113743, 7460273, 9866202 and 5 more]; LDHA [PMID 2440048, 11276087, 11377399, 11863375, 15240094]; ME1; OAT [PMID 1737786, 6819292, 9514741, 11863375, 19360321]; P4HA3; PDHA1 [PMID 11863375, 12651851, 19360321, 21908116]; PDHB [PMID 11863375, 12651851, 19360321, 21908116]; PKLR [PMID 1296212, 1968061, 3003500, 3511062, 4762917, 4797019 and 6 more]; PSAT1 [PMID 11863375, 12633500]; SDS; TAT [PMID 6128088, 7999802, 11863375].